Regulon: CelR regulon
Organism: Klebsiella pneumoniae subsp. pneumoniae MGH 78578
Source: RegPrecise 3
Regulator type: Transcription factor
Regulation mode: repressor
Size: 3 genes in 1 operons
Method: comparative genomics reconstruction; positions are relative to the first gene's start codon
Biological process: Cellobiose utilization
Effector: Cellobiose-6-phosphate
Regulator family: GntR/Others
Regulator locus tag: KPN_03248
Regulog: CelR - Enterobacteriales

Regulated operons:
Operon celC-celH-celR
  Sites: GACTCTGGTATGCCAATGTC at -167 (score 5.4); ATATTTGGGATACCACTGTG at -136 (score 5); TGTTTTGGTATGCCAAAAGT at -72 (score 5.6)
  celC (KPN_03250): PTS system, cellobiose-specific IIC component (EC 2.7.1.69)
  celH (KPN_03249): Beta-glucosidase (EC 3.2.1.21)
  celR (KPN_03248): Predicted cellobiose utilization transcriptional repressor, GntR family
